MNXR174844: ATP phosphohydrolase (disaccharide-importing)

Reaction: H(+) [side 1] + ADP [side 1] + GXGG xyloglucan oligosaccharide [side 1] + phosphate [side 1] = ATP [side 1] + GXGG xyloglucan oligosaccharide [side 2] + H2O [side 1]
Mass and charge balanced. Transport between compartments.
Compounds:
- H(+) (MNXM1; mnx:PROTON), H, charge 1, SMILES [H+]
- ADP (MNXM40333; chebi:456216), C10H12N5O10P2, charge -3, SMILES NC1=NC=NC2=C1N=CN2[C@@H]1O[C@H](COP(=O)([O-])OP(=O)([O-])[O-])[C@@H](O)[C@H]1O
- GXGG xyloglucan oligosaccharide (MNXM55796; metacycM:CPD-13416), C29H50O25, charge 0, SMILES OC[C@H]1O[C@@H](O[C@H]2[C@H](O)[C@@H](O)[C@H](O[C@H]3[C@H](O)[C@@H](O)[C@H](O[C@H]4[C@H](O)[C@@H](O)[C@H](O)O[C@@H]4CO)O[C@@H]3CO)O[C@@H]2CO[C@H]2OC[C@@H](O)[C@H](O)[C@H]2O)[C@H](O)[C@@H](O)[C@@H]1O
- phosphate (MNXM9; chebi:43474), HO4P, charge -2, SMILES [H]OP(=O)([O-])[O-]
- ATP (MNXM3; chebi:30616), C10H12N5O13P3, charge -4, SMILES NC1=NC=NC2=C1N=CN2[C@@H]1O[C@H](COP(=O)([O-])OP(=O)([O-])OP(=O)([O-])[O-])[C@@H](O)[C@H]1O
- H2O (WATER; mnx:WATER), H2O, charge 0, SMILES [H]O[H]
EC numbers: 3.6.3.18 (Transferred entry: 7.5.2.2)

The same reaction in each source database:
- ModelSEED rxn18525 (ATP phosphohydrolase (disaccharide-importing); 3.6.3.18-RXN.ce.metaexp.CPD-13416_CPD-13416; oligosaccharide-transporting ATPase): H2O [inside] + ATP [inside] + GXGG xyloglucan oligosaccharide [outside] = ADP [inside] + Phosphate [inside] + H+ [inside] + GXGG xyloglucan oligosaccharide [inside]
